2,4,5-Trichlorophenol (cpd04376) in ModelSEED biochemistry

formula C6H3Cl3O, charge 0, mass 196.0; SMILES Oc1cc(Cl)c(Cl)cc1Cl; InChIKey LHJGJYXLEPZJPM-UHFFFAOYSA-N

Synonyms: 2,4,5-TCP

KEGG C07101; MetaCyc CPD-10895

Formed in:
- O2 + 2 2,4,5-Trichlorophenoxyacetic acid => 2 Glyoxalate + 2 2,4,5-Trichlorophenol (rxn03718, EC 1.13.99.-)
- NADH + O2 + H+ + 2,4,5-Trichlorophenoxyacetic acid => H2O + NAD + Glyoxalate + 2,4,5-Trichlorophenol (rxn11653, EC 1.14.13.-)
Consumed in:
- 2 NADH + O2 + H+ + 2,4,5-Trichlorophenol => H2O + 2 NAD + Cl- + 2,5-Dichlorohydroquinone (rxn03747, EC 1.14.13.-)
- O2 + H+ + FADH2 + 2,4,5-Trichlorophenol => H2O + FAD + Cl- + 2,5-Dichlorohydroquinone (rxn20878, EC 1.14.14.-)